Target: ACTR6
Organism: Homo sapiens
Identifier: Q9GZN1
Protein name: Actin-related protein 6

Regulation collected from pathway and interaction resources:
FOXP3 (Forkhead box protein P3) regulates transcription of ACTR6 [HTRIdb; PMID 20554955]
MTA3 (Metastasis-associated protein MTA3) induces transcription of ACTR6 [IntAct; PMID 26028330]
Transcription factors without a cited paper, each regulates transcription of ACTR6: E2F2 [JASPAR, RegNetwork, TRED, DoRothEA confidence C]
Binding partners, no direction known: H2AZ1 [HINT, IntAct; PMID 20473270, 33961781]; RUVBL1 [HINT, SPIKE; PMID 16230350, 30337683, 33961781, 35271311, 38331872, 17145710]; RUVBL2 [HINT, SPIKE; PMID 16230350, 33961781, 35271311, 17145710]; ZNHIT1 [HINT, IntAct, SPIKE; PMID 15647280, 16230350, 20473270, 33961781, 38331872, 17145710]

Intercellular roles and location: intracellular